Ortholog: bone morphogenetic protein 5
KEGG ortholog K04663
Symbol: BMP5

Pathways
  Cytokine-cytokine receptor interaction (map04060)
  TGF-beta signaling pathway (map04350)
  Hippo signaling pathway (map04390)

Functional classification
  KEGG Orthology (KO) > Brite Hierarchies > Protein families: signaling and cellular processes > Cytokines and neuropeptides
  Cytokines and neuropeptides > Cytokines > Transforming growth factors (RSTK binding)

Genes in model organisms
  Homo sapiens (human): BMP5
  Mus musculus (house mouse): Bmp5
  Rattus norvegicus (rat): Bmp5
  Danio rerio (zebrafish): bmp5

Cross-references
  GO: 0070700

References
  Celeste AJ et al. Identification of transforming growth factor beta family members present in bone-inductive protein purified from bovine bone. Proc Natl Acad Sci U S A 87:9843-7 (1990) PMID:2263636
